Increased, Estrogen receptor (ER) activity leads to Increase, Vitellogenin mRNA
Key event relationship 2737, AOP-Wiki
Upstream event: Increased, Estrogen receptor (ER) activity
Downstream event: Increase, Vitellogenin mRNA

Part of:
- Alcohol dehydrogenase leading to reproductive dysfunction (AOP 465)